Type: metabolite

Targets:
- M1 receptor [CHRM1] (agonist, full agonist; pKi 4.3-4.9; human; PMID 9224827, 23798605)
- M1 receptor [Chrm1] (agonist, full agonist; pKi 5.0; rat; PMID 12235229)
- M2 receptor [Chrm2] (agonist, full agonist; pKi 6.4; rat; PMID 9454790)
- M2 receptor [CHRM2] (agonist, full agonist; pKi 4.3-6.5; human; PMID 12235229, 9224827, 23798605)
- M3 receptor [CHRM3] (agonist, full agonist; pKi 4.5-5.4; human; PMID 12235229, 9224827, 23798605)
- M3 receptor [Chrm3] (agonist, full agonist; pKi 5.6; rat; PMID 12235229)
- M4 receptor [CHRM4] (agonist, full agonist; pKi 4.5-5.6; human; PMID 9224827, 23798605)
- M5 receptor [CHRM5] (agonist, full agonist; pKi 6.1; human; PMID 12235229)

Ligand: acetylcholine